# Dipyridamole (Antiplatelet) Action Pathway (SMP0000264, PW000290)

Organism: Homo sapiens
Category: Drug Action

## Summary
Dipyridamole (also known as Persantine) can bind and inhibit cAMP-specific 3',5'-cyclic phosphodiesterase 4D at platelet cell, which prevent the release of arachidonic acid form membrane phospholipids that eventually decreasing thromboxane A2 activity. Dipyridamole can also induce adenylate cyclase activity by releasing prostacyclin, which lead to inhibition of platelet aggregation and increased intraplatelet concentration of cAMP.

## Regulation
Inhibition (-): Dipyridamole; cAMP-specific 3',5'-cyclic phosphodiesterase 4D (PDE4D) [Cytoplasm]; Dipyridamole inhibition of cAMP-specific 3',5'-cyclic phosphodiesterase 4D

## Linked pathways
Dipyridamole inhibition of cAMP-specific 3',5'-cyclic phosphodiesterase 4D

## Proteins
cAMP-specific 3',5'-cyclic phosphodiesterase 4D (PDE4D, Q08499)

## Metabolites
Dipyridamole

## References
PMID 18520712, PMID 8797812, PMID 12193273, PMID 14500724